MNXR174662: Mg2+-ATPase

Reaction: H(+) (MNXM1) [side 1] + 22:1-18:3-PS (MNXM32632) [side 2] + ADP (MNXM40333) [side 1] + phosphate (MNXM9) [side 1] = 22:1-18:3-PS (MNXM32632) [side 1] + ATP (MNXM3) [side 1] + H2O (WATER) [side 1]
Mass and charge balanced. Transport between compartments.
EC numbers: 3.6.3.1 (Transferred entry: 7.6.2.1)

The same reaction in each source database:
- ModelSEED rxn18335 (Mg2+-ATPase; 3.6.3.1-RXN.ce.metaexp.CPD-8407_CPD-8407; ATP phosphohydrolase (phospholipid-flipping); aminophospholipid-transporting ATPase; flippase; phospholipid-translocating ATPase): H2O [inside] + ATP [inside] + 1-(13Z-docosenoyl)-2-(9Z,12Z,15Z-octadecadienoyl)-sn-glycero-3-phosphoserine [inside] = ADP [inside] + Phosphate [inside] + H+ [inside] + 1-(13Z-docosenoyl)-2-(9Z,12Z,15Z-octadecadienoyl)-sn-glycero-3-phosphoserine [outside]
